tmsb (ZFIN:ZDB-GENE-050307-5)
GO-CAM causal activity model. Organism: Danio rerio.

Annotated activities:
- tmsb acts causally upstream of or within induction of bacterial agglutination [direct assay: PMID 30703548]
- tmsb acts causally upstream of or within regulation of inflammatory response to wounding [direct assay: PMID 23820300]